Protein-glutamine gamma-glutamyltransferase 6 (gene TGM6, UniProt O95932, HMDBP00691, locus 20p13); also called TGase Y, TGase-3-like, TGase-6, Transglutaminase Y, Transglutaminase-3-like, Transglutaminase-6, TGY, TG6

Organism: Homo sapiens
EC: 2.3.2.13
General function: Involved in protein-glutamine gamma-glutamyltransferase activity
Specific function: Catalyzes the cross-linking of proteins and the conjugation of polyamines to proteins (By similarity).
Domains: Transglut_C (PF00927), Transglut_core (PF01841), Transglut_N (PF00868)

Reactions
Protein glutamine + alkylamine = protein N(5)-alkylglutamine + Ammonia (experimental data)

Associated metabolites
Calcium; Ammonia; L-Glutamine (PMID 17139284, 17016423)

Gene Ontology
Biological process: peptide cross-linking; cell death
Function: protein-glutamine gamma-glutamyltransferase activity; transferase activity, transferring amino-acyl groups; transferase activity; transferase activity, transferring acyl groups; catalytic activity
Molecular function: metal ion binding; protein-glutamine gamma-glutamyltransferase activity
Process: metabolic process; macromolecule metabolic process; macromolecule modification; protein modification process; post-translational protein modification; peptide cross-linking

References
PMID 11780052